Schematic diagram demonstrating the inhibitory effects of magnolol against A
Transcriptomic Insights into the Antifungal Effects of Magnolol on the Growth and Mycotoxin Production of Alternaria alternata. Liuqing Wang, et al. Toxins (Basel). 2020 Oct;12(10):665. PMC7594048, F6

The schematic diagram demonstrating the inhibitory effects of magnolol against A. alternata and its mycotoxins. HOG: high osmolarity glycerol signaling pathway; CWI: cell wall integrity signaling pathway.
